Pathway figure: 2-dioxygenase in the flavonoid synthesis pathway
Paper: Multiple Physiological and Biochemical Functions of Ascorbic Acid in Plant Growth, Development, and Abiotic Stress Response. Peiwen Wu, et al. Int J Mol Sci. 2024 Feb;25(3). PMC10855474, F2

Caption: 2-dioxygenase in the flavonoid synthesis pathway. F3H, flavonone 3β-hydroxylase; FNS I, flavones synthase I; FLS, flavonol synthase; ANS, anthocyanidin synthase; LDOX, leucoanthocyanidin dioxygenase; DFR, dihydroflavonol 4-reductase; F3′H, flavonone 3′-hydroxylase; A-C, three different rings on the 2-phenyl chromene framework
